N-(oxo-5,6-dihydrophenanthridin-2-yl)-N,N-dimethylacetamide hydrochloride (part 2 of 4)
Homo sapiens, Comparative Toxicogenomics Database, MeSH C434926

- N-(oxo-5,6-dihydrophenanthridin-2-yl)-N,N-dimethylacetamide hydrochloride inhibits the reaction [Glucose results in increased secretion of SELE protein] (PMID 15304054)
- N-(oxo-5,6-dihydrophenanthridin-2-yl)-N,N-dimethylacetamide hydrochloride inhibits the reaction [Glucose results in decreased expression of and results in decreased activity of SIRT1 protein] (PMID 21031461)
- N-(oxo-5,6-dihydrophenanthridin-2-yl)-N,N-dimethylacetamide hydrochloride inhibits the reaction [Oleic Acid results in decreased activity of SIRT1 protein] (PMID 25536389)
- SIRT1 protein promotes the reaction [N-(oxo-5,6-dihydrophenanthridin-2-yl)-N,N-dimethylacetamide hydrochloride inhibits the reaction [Hydrogen Peroxide results in increased acetylation of TP53 protein]] (PMID 30139380)
- SIRT1 results in increased susceptibility to N-(oxo-5,6-dihydrophenanthridin-2-yl)-N,N-dimethylacetamide hydrochloride (PMID 25440059)
- N-(oxo-5,6-dihydrophenanthridin-2-yl)-N,N-dimethylacetamide hydrochloride inhibits the reaction [Cisplatin results in decreased expression of and results in decreased activity of SIRT3 protein] (PMID 27722009)
- SIRT3 protein promotes the reaction [N-(oxo-5,6-dihydrophenanthridin-2-yl)-N,N-dimethylacetamide hydrochloride inhibits the reaction [Cisplatin results in decreased expression of and results in increased acetylation of SOD2 protein]] (PMID 27722009)
- SIRT3 protein results in increased susceptibility to N-(oxo-5,6-dihydrophenanthridin-2-yl)-N,N-dimethylacetamide hydrochloride (PMID 27722009)
- N-(oxo-5,6-dihydrophenanthridin-2-yl)-N,N-dimethylacetamide hydrochloride inhibits the reaction [Cisplatin results in decreased expression of and results in increased acetylation of SOD2 protein] (PMID 27722009)
- [N-(oxo-5,6-dihydrophenanthridin-2-yl)-N,N-dimethylacetamide hydrochloride co-treated with TNFSF10 protein] affects the expression of TNFRSF10B protein (PMID 25531448)
- N-(oxo-5,6-dihydrophenanthridin-2-yl)-N,N-dimethylacetamide hydrochloride results in increased metabolism of and affects the localization of TNKS protein (PMID 28209915)
- XAV939 inhibits the reaction [N-(oxo-5,6-dihydrophenanthridin-2-yl)-N,N-dimethylacetamide hydrochloride binds to TNKS protein] (PMID 22297980)
- [N-(oxo-5,6-dihydrophenanthridin-2-yl)-N,N-dimethylacetamide hydrochloride co-treated with Topotecan] results in increased expression of TP53 protein (PMID 23376119)
- [N-(oxo-5,6-dihydrophenanthridin-2-yl)-N,N-dimethylacetamide hydrochloride co-treated with Topotecan] results in increased phosphorylation of TP53 protein (PMID 25667043)
- N-(oxo-5,6-dihydrophenanthridin-2-yl)-N,N-dimethylacetamide hydrochloride inhibits the reaction [Hydrogen Peroxide results in increased acetylation of TP53 protein] (PMID 30139380)
- N-(oxo-5,6-dihydrophenanthridin-2-yl)-N,N-dimethylacetamide hydrochloride results in increased expression of and results in increased phosphorylation of TP53 protein (PMID 26497583)
- TP53 protein promotes the reaction [[N-(oxo-5,6-dihydrophenanthridin-2-yl)-N,N-dimethylacetamide hydrochloride co-treated with Topotecan] results in decreased expression of TP63 protein alternative form] (PMID 25667043)
- [N-(oxo-5,6-dihydrophenanthridin-2-yl)-N,N-dimethylacetamide hydrochloride co-treated with Topotecan] results in decreased expression of TP63 protein alternative form (PMID 25667043)
- [N-(oxo-5,6-dihydrophenanthridin-2-yl)-N,N-dimethylacetamide hydrochloride co-treated with Topotecan] results in increased expression of TP63 protein (PMID 23376119)
- [N-(oxo-5,6-dihydrophenanthridin-2-yl)-N,N-dimethylacetamide hydrochloride co-treated with Topotecan] results in increased expression of TP63 protein alternative form (PMID 23376119)
- N-(oxo-5,6-dihydrophenanthridin-2-yl)-N,N-dimethylacetamide hydrochloride promotes the reaction [Vorinostat results in increased expression of TSHR mRNA] (PMID 25705225)
- N-(oxo-5,6-dihydrophenanthridin-2-yl)-N,N-dimethylacetamide hydrochloride promotes the reaction [Vorinostat results in increased expression of TXNIP mRNA] (PMID 25812606)
- N-(oxo-5,6-dihydrophenanthridin-2-yl)-N,N-dimethylacetamide hydrochloride promotes the reaction [Vorinostat results in increased expression of TXNIP protein] (PMID 25812606)
- Vorinostat promotes the reaction [N-(oxo-5,6-dihydrophenanthridin-2-yl)-N,N-dimethylacetamide hydrochloride results in increased expression of TXNIP mRNA] (PMID 25812606)
- N-(oxo-5,6-dihydrophenanthridin-2-yl)-N,N-dimethylacetamide hydrochloride inhibits the reaction [Adenosine Diphosphate results in increased phosphorylation of VASP protein] (PMID 25329809)
- N-(oxo-5,6-dihydrophenanthridin-2-yl)-N,N-dimethylacetamide hydrochloride inhibits the reaction [Glucose results in increased expression of VCAM1 mRNA] (PMID 15304054)
- N-(oxo-5,6-dihydrophenanthridin-2-yl)-N,N-dimethylacetamide hydrochloride inhibits the reaction [Glucose results in increased secretion of VCAM1 protein] (PMID 15304054)
- N-(oxo-5,6-dihydrophenanthridin-2-yl)-N,N-dimethylacetamide hydrochloride inhibits the reaction [VEGFA protein results in increased abundance of Cyclic GMP] (PMID 18575783)

Effects on cell and tissue processes:
- N-(oxo-5,6-dihydrophenanthridin-2-yl)-N,N-dimethylacetamide hydrochloride inhibits the reaction [VEGFA protein results in increased activation of protein kinase B activity], in Human Umbilical Vein Endothelial Cells (PMID 18575783)
- N-(oxo-5,6-dihydrophenanthridin-2-yl)-N,N-dimethylacetamide hydrochloride promotes the reaction [Chromones analog results in decreased activation of protein kinase B activity], in Hep G2 Cells (PMID 22583868)
- N-(oxo-5,6-dihydrophenanthridin-2-yl)-N,N-dimethylacetamide hydrochloride results in decreased activation of protein kinase B activity, in Hep G2 Cells (PMID 22583868)
- [N-(oxo-5,6-dihydrophenanthridin-2-yl)-N,N-dimethylacetamide hydrochloride results in increased susceptibility to Hydrogen Peroxide] which results in increased activation of protein kinase B activity, in Human Umbilical Vein Endothelial Cells (PMID 18239155)
- [N-(oxo-5,6-dihydrophenanthridin-2-yl)-N,N-dimethylacetamide hydrochloride results in increased susceptibility to Peroxynitrous Acid] which results in increased activation of protein kinase B activity, in Human Umbilical Vein Endothelial Cells (PMID 18239155)
- N-(oxo-5,6-dihydrophenanthridin-2-yl)-N,N-dimethylacetamide hydrochloride inhibits the reaction [N-(4-(1-benzoylpiperidin-4-yl)butyl)-3-(pyridin-3-yl)acrylamide results in increased alpha-tubulin acetylation], in HEK293 Cells (PMID 24814981)
- abexinostat promotes the reaction [N-(oxo-5,6-dihydrophenanthridin-2-yl)-N,N-dimethylacetamide hydrochloride results in increased apoptotic process], in HCT116 Cells (PMID 18042714)
- BAX protein affects the reaction [[N-(oxo-5,6-dihydrophenanthridin-2-yl)-N,N-dimethylacetamide hydrochloride co-treated with TNFSF10 protein] results in increased apoptotic process], in Astrocytes, Cell Line, Tumor (PMID 25531448)
- CASP8 protein affects the reaction [[TNFSF10 protein co-treated with N-(oxo-5,6-dihydrophenanthridin-2-yl)-N,N-dimethylacetamide hydrochloride] results in increased apoptotic process], in Astrocytes, Cell Line, Tumor (PMID 25531448)
- [N-(oxo-5,6-dihydrophenanthridin-2-yl)-N,N-dimethylacetamide hydrochloride co-treated with Paclitaxel] results in increased apoptotic process, in Endometrium, Cell Line, Tumor, Cell Nucleus (PMID 28454476)
- [N-(oxo-5,6-dihydrophenanthridin-2-yl)-N,N-dimethylacetamide hydrochloride co-treated with TNFSF10 protein] results in increased apoptotic process, in Astrocytes, Cell Line, Tumor (PMID 25531448)
- N-(oxo-5,6-dihydrophenanthridin-2-yl)-N,N-dimethylacetamide hydrochloride inhibits the reaction [PARP1 protein mutant form inhibits the reaction [TNFRSF10B protein affects apoptotic process]], in Pancreas, Cell Line, Tumor (PMID 30614530)
- N-(oxo-5,6-dihydrophenanthridin-2-yl)-N,N-dimethylacetamide hydrochloride promotes the reaction [abexinostat results in increased apoptotic process], in HCT116 Cells (PMID 18042714)
- N-(oxo-5,6-dihydrophenanthridin-2-yl)-N,N-dimethylacetamide hydrochloride promotes the reaction [Cisplatin results in increased apoptotic process], in HeLa Cells (PMID 31303961)
- N-(oxo-5,6-dihydrophenanthridin-2-yl)-N,N-dimethylacetamide hydrochloride promotes the reaction [Cisplatin results in increased apoptotic process], in Cervix Uteri, Cell Line, Transformed (PMID 31303961)
- N-(oxo-5,6-dihydrophenanthridin-2-yl)-N,N-dimethylacetamide hydrochloride promotes the reaction [Paclitaxel results in increased apoptotic process], in Endometrium, Cell Line, Tumor, Cell Nucleus (PMID 28454476)
- N-(oxo-5,6-dihydrophenanthridin-2-yl)-N,N-dimethylacetamide hydrochloride results in increased apoptotic process, in HCT116 Cells (PMID 18042714)
- N-(oxo-5,6-dihydrophenanthridin-2-yl)-N,N-dimethylacetamide hydrochloride results in increased apoptotic process, in Endometrium, Cell Line, Tumor, Cell Nucleus (PMID 28454476)
- N-(oxo-5,6-dihydrophenanthridin-2-yl)-N,N-dimethylacetamide hydrochloride results in increased apoptotic process, in T-Lymphocytes, Cell Line, Transformed (PMID 26497583)
- N-(oxo-5,6-dihydrophenanthridin-2-yl)-N,N-dimethylacetamide hydrochloride results in increased apoptotic process, in Lung, Tumor Cells, Cultured (PMID 24897387)
- [N-(oxo-5,6-dihydrophenanthridin-2-yl)-N,N-dimethylacetamide hydrochloride results in increased cellular response to cisplatin] which results in increased apoptotic process, in HeLa Cells (PMID 31303961)
- [N-(oxo-5,6-dihydrophenanthridin-2-yl)-N,N-dimethylacetamide hydrochloride results in increased cellular response to cisplatin] which results in increased apoptotic process, in Cervix Uteri, Cell Line, Transformed (PMID 31303961)
- Paclitaxel promotes the reaction [N-(oxo-5,6-dihydrophenanthridin-2-yl)-N,N-dimethylacetamide hydrochloride results in increased apoptotic process], in Endometrium, Cell Line, Tumor, Cell Nucleus (PMID 28454476)
- [TNFSF10 protein co-treated with N-(oxo-5,6-dihydrophenanthridin-2-yl)-N,N-dimethylacetamide hydrochloride] results in increased apoptotic process, in Astrocytes, Cell Line, Tumor (PMID 25531448)
- N-(oxo-5,6-dihydrophenanthridin-2-yl)-N,N-dimethylacetamide hydrochloride inhibits the reaction [Cisplatin results in decreased ATP biosynthetic process], in Kidney Tubules, Proximal, Cell Line, Intracellular Space (PMID 25806124)
- N-(oxo-5,6-dihydrophenanthridin-2-yl)-N,N-dimethylacetamide hydrochloride inhibits the reaction [SIRT6 protein results in increased base-excision repair], in Fibroblasts, Cell Line, Transformed (PMID 25607651)
- N-(oxo-5,6-dihydrophenanthridin-2-yl)-N,N-dimethylacetamide hydrochloride inhibits the reaction [SIRT6 protein results in increased base-excision repair], in Foreskin, Fibroblasts, Cells, Cultured (PMID 25607651)
- N-(oxo-5,6-dihydrophenanthridin-2-yl)-N,N-dimethylacetamide hydrochloride inhibits the reaction [Glucose results in decreased cAMP-dependent protein kinase activity], in Hep G2 Cells (PMID 21031461)
- N-(oxo-5,6-dihydrophenanthridin-2-yl)-N,N-dimethylacetamide hydrochloride inhibits the reaction [2,3,5-(triglutathion-S-yl)hydroquinone results in increased cell death], in Kidney Tubules, Proximal, Epithelial Cells, Cell Line (PMID 24752504)
- N-(oxo-5,6-dihydrophenanthridin-2-yl)-N,N-dimethylacetamide hydrochloride inhibits the reaction [Hydrogen Peroxide results in increased cell death], in Neurons, Cell Line, Tumor (PMID 30625984)
- N-(oxo-5,6-dihydrophenanthridin-2-yl)-N,N-dimethylacetamide hydrochloride inhibits the reaction [TRPM2 protein promotes the reaction [Hydrogen Peroxide results in increased cell death]], in Neurons, Cell Line, Tumor (PMID 30625984)
- [N-(oxo-5,6-dihydrophenanthridin-2-yl)-N,N-dimethylacetamide hydrochloride co-treated with TNFSF10 protein] results in decreased cell growth, in Astrocytes, Cell Line, Tumor (PMID 25531448)
- N-(oxo-5,6-dihydrophenanthridin-2-yl)-N,N-dimethylacetamide hydrochloride results in decreased cell growth, in Mammary Glands, Human, Cell Line, Tumor (PMID 28209915)
- N-(oxo-5,6-dihydrophenanthridin-2-yl)-N,N-dimethylacetamide hydrochloride results in decreased cell migration, in Ovary, Cell Line, Tumor (PMID 27668317)
- N-(oxo-5,6-dihydrophenanthridin-2-yl)-N,N-dimethylacetamide hydrochloride results in increased cell migration, in Human Umbilical Vein Endothelial Cells (PMID 27288104)
- U 0126 promotes the reaction [N-(oxo-5,6-dihydrophenanthridin-2-yl)-N,N-dimethylacetamide hydrochloride results in decreased cell migration], in Ovary, Cell Line, Tumor (PMID 27668317)
- N-(oxo-5,6-dihydrophenanthridin-2-yl)-N,N-dimethylacetamide hydrochloride results in decreased cell population proliferation, in Lung, Tumor Cells, Cultured (PMID 24897387)
- 2-(4-morpholinyl)-8-phenyl-4H-1-benzopyran-4-one inhibits the reaction [N-(oxo-5,6-dihydrophenanthridin-2-yl)-N,N-dimethylacetamide hydrochloride inhibits the reaction [Paclitaxel results in decreased cellular metabolic process]], in Urinary Bladder, Cell Line, Tumor (PMID 19426673)
- 2-(4-morpholinyl)-8-phenyl-4H-1-benzopyran-4-one inhibits the reaction [N-(oxo-5,6-dihydrophenanthridin-2-yl)-N,N-dimethylacetamide hydrochloride inhibits the reaction [Paclitaxel results in decreased cellular metabolic process]], in HeLa Cells (PMID 19426673)
- 5233705 compound inhibits the reaction [N-(oxo-5,6-dihydrophenanthridin-2-yl)-N,N-dimethylacetamide hydrochloride inhibits the reaction [Paclitaxel results in decreased cellular metabolic process]], in Urinary Bladder, Cell Line, Tumor (PMID 19426673)
- 5233705 compound inhibits the reaction [N-(oxo-5,6-dihydrophenanthridin-2-yl)-N,N-dimethylacetamide hydrochloride inhibits the reaction [Paclitaxel results in decreased cellular metabolic process]], in HeLa Cells (PMID 19426673)
- AKT1 protein modified form affects the reaction [ATM protein affects the reaction [N-(oxo-5,6-dihydrophenanthridin-2-yl)-N,N-dimethylacetamide hydrochloride inhibits the reaction [Hydrogen Peroxide results in decreased cellular metabolic process]]], in HeLa Cells (PMID 30296409)
- ATM protein affects the reaction [N-(oxo-5,6-dihydrophenanthridin-2-yl)-N,N-dimethylacetamide hydrochloride inhibits the reaction [Hydrogen Peroxide results in decreased cellular metabolic process]], in Cervix Uteri, Cell Line, Tumor (PMID 30296409)
- ATM protein affects the reaction [N-(oxo-5,6-dihydrophenanthridin-2-yl)-N,N-dimethylacetamide hydrochloride inhibits the reaction [Hydrogen Peroxide results in decreased cellular metabolic process]], in HeLa Cells (PMID 30296409)
- ATM protein affects the reaction [N-(oxo-5,6-dihydrophenanthridin-2-yl)-N,N-dimethylacetamide hydrochloride inhibits the reaction [Hydrogen Peroxide results in decreased cellular metabolic process]], in MCF-7 Cells (PMID 30296409)
- IKBKG protein affects the reaction [N-(oxo-5,6-dihydrophenanthridin-2-yl)-N,N-dimethylacetamide hydrochloride inhibits the reaction [Hydrogen Peroxide results in decreased cellular metabolic process]], in Cervix Uteri, Cell Line, Tumor (PMID 30296409)
- IKBKG protein affects the reaction [N-(oxo-5,6-dihydrophenanthridin-2-yl)-N,N-dimethylacetamide hydrochloride inhibits the reaction [Hydrogen Peroxide results in decreased cellular metabolic process]], in HeLa Cells (PMID 30296409)
- IKBKG protein affects the reaction [N-(oxo-5,6-dihydrophenanthridin-2-yl)-N,N-dimethylacetamide hydrochloride inhibits the reaction [Hydrogen Peroxide results in decreased cellular metabolic process]], in MCF-7 Cells (PMID 30296409)
- MTOR protein affects the reaction [N-(oxo-5,6-dihydrophenanthridin-2-yl)-N,N-dimethylacetamide hydrochloride inhibits the reaction [Hydrogen Peroxide results in decreased cellular metabolic process]], in Cervix Uteri, Cell Line, Tumor (PMID 30296409)
- MTOR protein affects the reaction [N-(oxo-5,6-dihydrophenanthridin-2-yl)-N,N-dimethylacetamide hydrochloride inhibits the reaction [Hydrogen Peroxide results in decreased cellular metabolic process]], in HeLa Cells (PMID 30296409)
- MTOR protein affects the reaction [N-(oxo-5,6-dihydrophenanthridin-2-yl)-N,N-dimethylacetamide hydrochloride inhibits the reaction [Hydrogen Peroxide results in decreased cellular metabolic process]], in MCF-7 Cells (PMID 30296409)
- [N-(oxo-5,6-dihydrophenanthridin-2-yl)-N,N-dimethylacetamide hydrochloride co-treated with TNFSF10 protein] results in decreased cellular metabolic process, in Astrocytes, Cell Line, Tumor (PMID 25531448)
- N-(oxo-5,6-dihydrophenanthridin-2-yl)-N,N-dimethylacetamide hydrochloride inhibits the reaction [Glucose results in decreased cellular metabolic process], in Hep G2 Cells (PMID 21031461)
- N-(oxo-5,6-dihydrophenanthridin-2-yl)-N,N-dimethylacetamide hydrochloride inhibits the reaction [Hydrogen Peroxide results in decreased cellular metabolic process], in Cervix Uteri, Cell Line, Tumor (PMID 30296409)
- N-(oxo-5,6-dihydrophenanthridin-2-yl)-N,N-dimethylacetamide hydrochloride inhibits the reaction [Hydrogen Peroxide results in decreased cellular metabolic process], in HeLa Cells (PMID 30296409)
- N-(oxo-5,6-dihydrophenanthridin-2-yl)-N,N-dimethylacetamide hydrochloride inhibits the reaction [Hydrogen Peroxide results in decreased cellular metabolic process], in MCF-7 Cells (PMID 30296409)
- N-(oxo-5,6-dihydrophenanthridin-2-yl)-N,N-dimethylacetamide hydrochloride inhibits the reaction [Nitroprusside results in decreased cellular metabolic process], in Cervix Uteri, Cell Line, Tumor (PMID 30296409)
- N-(oxo-5,6-dihydrophenanthridin-2-yl)-N,N-dimethylacetamide hydrochloride inhibits the reaction [Paclitaxel results in decreased cellular metabolic process], in Urinary Bladder, Cell Line, Tumor (PMID 19426673)
- N-(oxo-5,6-dihydrophenanthridin-2-yl)-N,N-dimethylacetamide hydrochloride inhibits the reaction [Paclitaxel results in decreased cellular metabolic process], in HeLa Cells (PMID 19426673)
- N-(oxo-5,6-dihydrophenanthridin-2-yl)-N,N-dimethylacetamide hydrochloride inhibits the reaction [Verapamil promotes the reaction [Paclitaxel results in decreased cellular metabolic process]], in Urinary Bladder, Cell Line, Tumor (PMID 19426673)
- N-(oxo-5,6-dihydrophenanthridin-2-yl)-N,N-dimethylacetamide hydrochloride inhibits the reaction [Verapamil promotes the reaction [Paclitaxel results in decreased cellular metabolic process]], in HeLa Cells (PMID 19426673)
- N-(oxo-5,6-dihydrophenanthridin-2-yl)-N,N-dimethylacetamide hydrochloride promotes the reaction [Cisplatin results in decreased cellular metabolic process], in HeLa Cells (PMID 31303961)
- N-(oxo-5,6-dihydrophenanthridin-2-yl)-N,N-dimethylacetamide hydrochloride promotes the reaction [Cisplatin results in decreased cellular metabolic process], in Cervix Uteri, Cell Line, Transformed (PMID 31303961)
- N-(oxo-5,6-dihydrophenanthridin-2-yl)-N,N-dimethylacetamide hydrochloride promotes the reaction [Cisplatin results in decreased cellular metabolic process], in A549 Cells (PMID 23410825)
- N-(oxo-5,6-dihydrophenanthridin-2-yl)-N,N-dimethylacetamide hydrochloride promotes the reaction [Cisplatin results in decreased cellular metabolic process], in HT29 Cells (PMID 18468580)
- N-(oxo-5,6-dihydrophenanthridin-2-yl)-N,N-dimethylacetamide hydrochloride promotes the reaction [Vorinostat results in decreased cellular metabolic process], in Thyroid Gland, Cell Line, Tumor (PMID 25705225)
- N-(oxo-5,6-dihydrophenanthridin-2-yl)-N,N-dimethylacetamide hydrochloride results in decreased cellular metabolic process, in HeLa Cells (PMID 18468580)
- N-(oxo-5,6-dihydrophenanthridin-2-yl)-N,N-dimethylacetamide hydrochloride results in decreased cellular metabolic process, in Ovary, Cell Line, Tumor (PMID 27668317)
- N-(oxo-5,6-dihydrophenanthridin-2-yl)-N,N-dimethylacetamide hydrochloride results in decreased cellular metabolic process, in Breast, Cell Line, Tumor (PMID 26177331)
- N-(oxo-5,6-dihydrophenanthridin-2-yl)-N,N-dimethylacetamide hydrochloride results in decreased cellular metabolic process, in T-Lymphocytes, Cell Line, Transformed (PMID 26497583)
- N-(oxo-5,6-dihydrophenanthridin-2-yl)-N,N-dimethylacetamide hydrochloride results in decreased cellular metabolic process, in Thyroid Gland, Cell Line, Tumor (PMID 25705225)
- N-(oxo-5,6-dihydrophenanthridin-2-yl)-N,N-dimethylacetamide hydrochloride results in decreased cellular metabolic process, in Astrocytes, Cell Line, Tumor (PMID 25531448)
- N-(oxo-5,6-dihydrophenanthridin-2-yl)-N,N-dimethylacetamide hydrochloride results in decreased cellular metabolic process, in Lung, Tumor Cells, Cultured (PMID 24897387)
- [N-(oxo-5,6-dihydrophenanthridin-2-yl)-N,N-dimethylacetamide hydrochloride results in increased susceptibility to Cisplatin] which results in decreased cellular metabolic process, in HeLa Cells (PMID 31303961)
- [N-(oxo-5,6-dihydrophenanthridin-2-yl)-N,N-dimethylacetamide hydrochloride results in increased susceptibility to Cisplatin] which results in decreased cellular metabolic process, in Cervix Uteri, Cell Line, Transformed (PMID 31303961)
- [N-(oxo-5,6-dihydrophenanthridin-2-yl)-N,N-dimethylacetamide hydrochloride results in increased susceptibility to Cisplatin] which results in decreased cellular metabolic process, in HT29 Cells (PMID 18468580)
- [N-(oxo-5,6-dihydrophenanthridin-2-yl)-N,N-dimethylacetamide hydrochloride results in increased susceptibility to Paclitaxel] which results in decreased cellular metabolic process, in Endometrium, Cell Line, Tumor (PMID 28454476)
- TNFSF10 protein promotes the reaction [N-(oxo-5,6-dihydrophenanthridin-2-yl)-N,N-dimethylacetamide hydrochloride results in decreased cellular metabolic process], in Astrocytes, Cell Line, Tumor (PMID 25531448)
- U 0126 promotes the reaction [N-(oxo-5,6-dihydrophenanthridin-2-yl)-N,N-dimethylacetamide hydrochloride results in decreased cellular metabolic process], in Ovary, Cell Line, Tumor (PMID 27668317)
- [Vorinostat co-treated with N-(oxo-5,6-dihydrophenanthridin-2-yl)-N,N-dimethylacetamide hydrochloride] results in decreased cellular metabolic process, in Breast, Cell Line, Tumor (PMID 25812606)
- Vorinostat promotes the reaction [N-(oxo-5,6-dihydrophenanthridin-2-yl)-N,N-dimethylacetamide hydrochloride results in decreased cellular metabolic process], in Thyroid Gland, Cell Line, Tumor (PMID 25705225)
- N-(oxo-5,6-dihydrophenanthridin-2-yl)-N,N-dimethylacetamide hydrochloride inhibits the reaction [[Lipopolysaccharides co-treated with IFNG protein] results in increased cellular nitrogen compound metabolic process], in Microglia, Cell Line, Tumor (PMID 23011206)
- N-(oxo-5,6-dihydrophenanthridin-2-yl)-N,N-dimethylacetamide hydrochloride inhibits the reaction [[[Lipopolysaccharides co-treated with IFNG protein] results in increased cellular nitrogen compound metabolic process] which results in increased abundance of Nitrites], in Microglia, Cell Line, Tumor (PMID 23011206)
- N-(oxo-5,6-dihydrophenanthridin-2-yl)-N,N-dimethylacetamide hydrochloride results in increased cellular response to cisplatin, in HeLa Cells (PMID 31303961)
- N-(oxo-5,6-dihydrophenanthridin-2-yl)-N,N-dimethylacetamide hydrochloride results in increased cellular response to cisplatin, in Cervix Uteri, Cell Line, Transformed (PMID 31303961)
- N-(oxo-5,6-dihydrophenanthridin-2-yl)-N,N-dimethylacetamide hydrochloride inhibits the reaction [Cisplatin results in increased cellular response to DNA damage stimulus], in Kidney Tubules, Proximal, Cell Line (PMID 25806124)
- N-(oxo-5,6-dihydrophenanthridin-2-yl)-N,N-dimethylacetamide hydrochloride inhibits the reaction [[Cisplatin results in increased cellular response to DNA damage stimulus] which results in increased abundance of 8-Hydroxy-2'-Deoxyguanosine], in Kidney Tubules, Proximal, Cell Line (PMID 25806124)
- N-(oxo-5,6-dihydrophenanthridin-2-yl)-N,N-dimethylacetamide hydrochloride inhibits the reaction [Glucose results in increased cellular response to DNA damage stimulus], in Retinal Pigment Epithelium, Cells, Cultured (PMID 28478229)
- N-(oxo-5,6-dihydrophenanthridin-2-yl)-N,N-dimethylacetamide hydrochloride inhibits the reaction [Hydrogen Peroxide results in increased cellular response to DNA damage stimulus], in HeLa Cells (PMID 28343997)
- N-(oxo-5,6-dihydrophenanthridin-2-yl)-N,N-dimethylacetamide hydrochloride promotes the reaction [[Cisplatin results in increased cellular response to DNA damage stimulus] which results in increased abundance of cisplatin-DNA adduct], in A549 Cells (PMID 23410825)
- N-(oxo-5,6-dihydrophenanthridin-2-yl)-N,N-dimethylacetamide hydrochloride inhibits the reaction [Hydrogen Peroxide results in decreased cellular zinc ion homeostasis], in Neural Stem Cells, Cell Line, Tumor, Cytosol (PMID 30229906)
- N-(oxo-5,6-dihydrophenanthridin-2-yl)-N,N-dimethylacetamide hydrochloride inhibits the reaction [[Hydrogen Peroxide results in decreased cellular zinc ion homeostasis] which results in increased abundance of Zinc], in Neural Stem Cells, Cell Line, Tumor, Cytosol (PMID 30229906)
- N-(oxo-5,6-dihydrophenanthridin-2-yl)-N,N-dimethylacetamide hydrochloride results in decreased chromosome localization, in Mammary Glands, Human, Cell Line, Tumor, Cell Nucleus (PMID 28209915)
- [Vorinostat co-treated with N-(oxo-5,6-dihydrophenanthridin-2-yl)-N,N-dimethylacetamide hydrochloride] results in increased cysteine-type endopeptidase activity, in Breast, Cell Line, Tumor (PMID 25812606)
- N-(oxo-5,6-dihydrophenanthridin-2-yl)-N,N-dimethylacetamide hydrochloride inhibits the reaction [[Hydrogen Peroxide results in decreased cytokinesis] which affects organelle inheritance], in HeLa Cells (PMID 28343997)
- [N-(oxo-5,6-dihydrophenanthridin-2-yl)-N,N-dimethylacetamide hydrochloride affects the susceptibility to Cisplatin] which results in decreased DNA modification, in Kidney Tubules, Proximal, Epithelial Cells, Cell Line, Transformed (PMID 27722009)
- [[N-(oxo-5,6-dihydrophenanthridin-2-yl)-N,N-dimethylacetamide hydrochloride affects the susceptibility to Cisplatin] which results in decreased DNA modification] which results in decreased abundance of 8-Hydroxy-2'-Deoxyguanosine, in Kidney Tubules, Proximal, Epithelial Cells, Cell Line, Transformed (PMID 27722009)
- SIRT3 protein promotes the reaction [[N-(oxo-5,6-dihydrophenanthridin-2-yl)-N,N-dimethylacetamide hydrochloride affects the susceptibility to Cisplatin] which results in decreased DNA modification], in Kidney Tubules, Proximal, Epithelial Cells, Cell Line, Transformed (PMID 27722009)
- SIRT3 protein promotes the reaction [[[N-(oxo-5,6-dihydrophenanthridin-2-yl)-N,N-dimethylacetamide hydrochloride affects the susceptibility to Cisplatin] which results in decreased DNA modification] which results in decreased abundance of 8-Hydroxy-2'-Deoxyguanosine], in Kidney Tubules, Proximal, Epithelial Cells, Cell Line, Transformed (PMID 27722009)
- N-(oxo-5,6-dihydrophenanthridin-2-yl)-N,N-dimethylacetamide hydrochloride results in increased endothelial cell chemotaxis, in Human Umbilical Vein Endothelial Cells (PMID 27288104)
- N-(oxo-5,6-dihydrophenanthridin-2-yl)-N,N-dimethylacetamide hydrochloride inhibits the reaction [PLAT protein results in increased endothelial microparticle formation], in Cerebellar Cortex, Endothelial Cells, Cell Line, Transformed (PMID 27772757)
- CASP8 protein affects the reaction [[[TNFSF10 protein co-treated with N-(oxo-5,6-dihydrophenanthridin-2-yl)-N,N-dimethylacetamide hydrochloride] results in increased negative regulation of mitotic cell cycle] which results in increased G0 to G1 transition], in Astrocytes, Cell Line, Tumor (PMID 25531448)
- N-(oxo-5,6-dihydrophenanthridin-2-yl)-N,N-dimethylacetamide hydrochloride promotes the reaction [[Cisplatin results in increased negative regulation of mitotic cell cycle] which results in increased G2/M transition of mitotic cell cycle], in HT29 Cells (PMID 18468580)
- [N-(oxo-5,6-dihydrophenanthridin-2-yl)-N,N-dimethylacetamide hydrochloride results in increased negative regulation of mitotic cell cycle] which results in increased G2/M transition of mitotic cell cycle, in T-Lymphocytes, Cell Line, Transformed (PMID 26497583)
- [[N-(oxo-5,6-dihydrophenanthridin-2-yl)-N,N-dimethylacetamide hydrochloride results in increased susceptibility to Cisplatin] which results in increased negative regulation of mitotic cell cycle] which results in increased G2/M transition of mitotic cell cycle, in HT29 Cells (PMID 18468580)
- [Vorinostat co-treated with N-(oxo-5,6-dihydrophenanthridin-2-yl)-N,N-dimethylacetamide hydrochloride] results in decreased histone H3-K27 trimethylation, in Breast, Cell Line, Tumor (PMID 25812606)
- [[Vorinostat co-treated with N-(oxo-5,6-dihydrophenanthridin-2-yl)-N,N-dimethylacetamide hydrochloride] results in decreased histone H3-K27 trimethylation] which affects the expression of TXNIP mRNA, in Breast, Cell Line, Tumor (PMID 25812606)
- [Vorinostat co-treated with N-(oxo-5,6-dihydrophenanthridin-2-yl)-N,N-dimethylacetamide hydrochloride] results in decreased histone H3-K4 trimethylation, in Breast, Cell Line, Tumor (PMID 25812606)
- [[Vorinostat co-treated with N-(oxo-5,6-dihydrophenanthridin-2-yl)-N,N-dimethylacetamide hydrochloride] results in decreased histone H3-K4 trimethylation] which affects the expression of TXNIP mRNA, in Breast, Cell Line, Tumor (PMID 25812606)
- N-(oxo-5,6-dihydrophenanthridin-2-yl)-N,N-dimethylacetamide hydrochloride inhibits the reaction [Cisplatin results in increased lipid catabolic process], in Kidney Tubules, Proximal, Cell Line (PMID 25806124)
- N-(oxo-5,6-dihydrophenanthridin-2-yl)-N,N-dimethylacetamide hydrochloride inhibits the reaction [[Cisplatin results in increased lipid catabolic process] which results in increased abundance of Lipid Peroxides], in Kidney Tubules, Proximal, Cell Line (PMID 25806124)
